Possible Homo sapiens genes, matched automatically to the figure's text: ARC, HMGB1, NUCLEOLIN, EGR1
Possible Mus musculus genes, matched automatically to the figure's text: Arc, Hmgb1, Nucleolin

Caption: The relationship between binding of ligands to the pattern recognition advance glycation end‐product receptor (RAGE), and inflammation, gene expression, oxidative and nitrosative stress, and damage to the macro‐ and microvasculature. Elevated levels of glucose bind to proteins and form advance glycation end‐products (AGEs), which bind to RAGEs. RAGE signaling activates nicotinamide adenine dinucleotide phosphate‐oxidase and production of reactive oxygen species (ROS). Increased ROS increases advance oxidation protein products (AOPPs), more AGEs and AGE‐modification of oxidized low‐density lipoprotein (oxLDLs). Furthermore, increased ROS might deplete glutathione, thereby suppressing glyoxalase I activity, a mechanism favoring further AGE accumulation. AGEs, AOPPs, macrophage glycoprotein (MAC‐1) and AGE‐oxLDL ligands of RAGE sustain stimulation of RAGE, and these processes, together with increased ROS, activate key transcription factors, such as nuclear factor‐κB (NF‐κB) and Egr‐1, which increase gene transcription factors and activate inflammatory mechanisms. The consequences include increased migration and activation of RAGE‐expressing neutrophils, monocytes, macrophages, T‐cells and dendritic cells. This results in the release of the pro‐inflammatory RAGE ligands S100/calgranulins and high‐mobility group protein box‐1 (HMGB1). In this inflammatory environment, further AGEs might be formed as well. Through interaction with RAGE, these ligands magnify activation of NF‐κB, epidermal growth factor 1 (Egr‐1) and other factors, thereby amplifying cellular stress and tissue damage leading to neurovascular dysfunction. Soluble RAGE (sRAGE) formed from cleavage of RAGE by disintegrins, such as ADAM 10, a metalloproteinase, and β‐ and γ‐secretases. sRAGE or a spliced variant (esRAGE) compete for binding of ligands to RAGE, and a deficiency could theoretically initiate the sequence of events activating an inflammatory cascade with an increase in the expression of pro‐inflammatory cytokines (E‐selectin, endothelin‐1 tissue factor, vascular endothelial growth factor, interleukin‐6 and tumor necrosis factor‐α) and damage to neurons, kidney, eye, the vasculature, and even bone. Increasing sRAGE or its administration could competitively reduce activation of the AGE/RAGE pathway and it consequences. In addition, endogenous and exogenous ligands bind to Toll‐like receptors (TLR) also targeting NF‐κB, as well as inducing the secretin of pro‐inflammatory cytokines, which activate afferent sensory neurons reaching the brainstem through axons in the vagus. This in turn activates the cholinergic anti‐inflammatory efferent arc, which inhibits response in cytokine‐producing immune cells and signals through the nicotinic acetylcholine receptor subunit α7 (α7nACHR). This in turn inhibits NF‐κB activation. Thus, the pathways of AGE/RAGE activation of the inflammatory cascade and the inflammatory ligands target activation of an inflammatory cascade that can be abrogated by either competing with the binding of ligands to RAGE or by vagal activation of the anti‐inflammatory reflex. Thus, central to curtailing unbridled activation of the inflammatory cascade is the integrity of parasympathetic autonomic function or balance between the two arms of the autonomic nervous system. Reproduced from Vinik.
Paper: Diabetic cardiac autonomic neuropathy, inflammation and cardiovascular disease. Aaron I Vinik, et al. J Diabetes Investig. 2013 Jan 29;4(1):4-18. PMC3580884, F3
Pathway figure: Relationship between binding of ligands to the pattern recognition advance glycation end‐product receptor (RAGE), and inflammation, gene expression, oxidative and nitrosative stress, and damage to the macro‐ and microvasculature
